G cgb00997 in Corynebacterium glutamicum ATCC 13032
Subsystem of iCBG21FR (BioModels MODEL2102050001), a genome-scale metabolic model of Corynebacterium glutamicum ATCC 13032. It holds 3 reactions and 2 genes.

- Hydrogen sulfide + L-Serine -> H2O + L-Cysteine in the cytosol. L-cysteine (EC 4.4.1.1, 4.2.1.22), encoded by lcl_NC_006958_1_prot_WP_011014907_1_2028.
- L-Serine + L-Homocysteine -> L-Cystathionine + H2O in the cytosol. Cystathionine beta synthase (EC 4.2.1.22), encoded by lcl_NC_006958_1_prot_WP_011014907_1_2028.
- Ornithine -> Ammonium + L-Proline in the cytosol. Ornithine cyclodeaminase (EC 4.3.1.12), encoded by lcl_NC_006958_1_prot_WP_011014462_1_1537.

Genes: lcl_NC_006958_1_prot_WP_011014907_1_2028, lcl_NC_006958_1_prot_WP_011014462_1_1537